Reactions of EC class 1.4.3 outside named pathways (BKMS-react)

1. L-glutamate + O2 + H2O = 2-oxoglutarate + NH3 + H2O2
   enzyme: L-glutamate oxidase (EC 1.4.3.11); L-aspartate oxidase (EC 1.4.3.16); L-amino-acid oxidase (EC 1.4.3.2)
   note: natural substrates
   ids: KEGG R00250; MetaCyc L-GLUTAMATE-OXIDASE-RXN; SABIO-RK 758; BRENDA BR36874
2. [protein]-L-lysine + O2 + H2O = [protein]-(S)-2-amino-6-oxohexanoate + NH3 + H2O2
   enzyme: protein-lysine 6-oxidase (EC 1.4.3.13)
   note: natural substrates, protein
   ids: KEGG R04239; MetaCyc PROTEIN-LYSINE-6-OXIDASE-RXN; BRENDA BR36875
3. D-glutamate + H2O + O2 = 2-oxoglutarate + NH3 + H2O2
   enzyme: D-aspartate oxidase (EC 1.4.3.1); D-glutamate(D-aspartate) oxidase (EC 1.4.3.15); D-amino-acid oxidase (EC 1.4.3.3); D-glutamate oxidase (EC 1.4.3.7)
   note: natural substrates
   ids: KEGG R00279; MetaCyc D-GLUTAMATE-OXIDASE-RXN; SABIO-RK 779; BRENDA BR36877
4. a D-amino acid + H2O + O2 = a 2-oxo carboxylate + NH3 + H2O2
   enzyme: D-amino-acid oxidase (EC 1.4.3.3)
   note: general reaction; natural substrates, generic
   ids: KEGG R01340; MetaCyc D-AMINO-ACID-OXIDASE-RXN; BRENDA BR36880
5. RCH2NH2 + H2O + O2 = RCHO + NH3 + H2O2
   enzyme: protein-lysine 6-oxidase (EC 1.4.3.13); primary-amine oxidase (EC 1.4.3.21)
   note: general reaction; natural substrates
   ids: KEGG R01853; MetaCyc AMINEOXID-RXN,RXN-9597; BRENDA BR36882
6. ethanolamine + H2O + O2 = glycolaldehyde + NH3 + H2O2
   enzyme: ethanolamine oxidase (EC 1.4.3.8)
   note: natural substrates
   ids: KEGG R01469; MetaCyc ETHANOLAMINE-OXIDASE-RXN; BRENDA BR36883
7. L-lysine + O2 + H2O = (S)-2-amino-6-oxohexanoate + H2O2 + NH3
   enzyme: L-lysine 6-oxidase (EC 1.4.3.20)
   note: natural substrates
   ids: KEGG R07598; MetaCyc 1.4.3.20-RXN; BRENDA BR48764,BS386539
8. 2-iminoacetate + H2O = glyoxylate + NH3
   enzyme: glycine oxidase (EC 1.4.3.19)
   note: natural substrates
   ids: MetaCyc RXN-13329; BRENDA BR50098
9. 3-amino-5-[(4-hydroxyphenyl)methyl]-4,4-dimethylpyrrolidin-2-one + O2 + H2O = 5-[(4-hydroxyphenyl)methyl]-4,4-dimethylpyrrolidine-2,3-dione + NH3 + H2O2
   enzyme: pre-mycofactocin synthase (EC 1.4.3.26)
   note: natural substrates
   ids: MetaCyc RXN-21244; BRENDA BR53168
10. D-alanine + H2O + O2 = pyruvic acid + NH3 + H2O2
   enzyme: glycine oxidase (EC 1.4.3.19); D-amino-acid oxidase (EC 1.4.3.3)
   note: A flavoenzyme containing non-covalently bound FAD. The enzyme from |FRAME: TAX-1423| is active with |FRAME: GLY|, |FRAME: SARCOSINE|, |FRAME: CPD-10490|, |FRAME: D-ALANINE|, |FRAME: CPD0-1952|, |FRAME: D-PROLINE|, |FRAME: CPD-11619| and |FRAME: CPD-14303|. It differs from |FRAME: D-AMINO-ACID-OXIDASE-RXN "EC 1.4.3.3, D-amino-acid oxidase"|, due to its activity on sarcosine and D-pipecolate.; natural substrates
   ids: KEGG R05861; MetaCyc RXN-8672; SABIO-RK 5450; BRENDA BS259038
11. benzylamine + H2O + O2 = benzaldehyde + NH3 + H2O2
   enzyme: putrescine oxidase (EC 1.4.3.10); cyclohexylamine oxidase (EC 1.4.3.12); protein-lysine 6-oxidase (EC 1.4.3.13); primary-amine oxidase (EC 1.4.3.21); diamine oxidase (EC 1.4.3.22); monoamine oxidase (EC 1.4.3.4)
   note: natural substrates
   ids: MetaCyc RXN-18951; SABIO-RK 7043; BRENDA BS259107
12. sarcosine + H2O + O2 = glyoxylate + methylamine + H2O2
   enzyme: glycine oxidase (EC 1.4.3.19)
   note: A flavoenzyme containing non-covalently bound FAD. The enzyme from |FRAME: TAX-1423| is active with |FRAME: GLY|, |FRAME: SARCOSINE|, |FRAME: CPD-10490|, |FRAME: D-ALANINE|, |FRAME: CPD0-1952|, |FRAME: D-PROLINE|, |FRAME: CPD-11619| and |FRAME: CPD-14303|. It differs from |FRAME: D-AMINO-ACID-OXIDASE-RXN "EC 1.4.3.3, D-amino-acid oxidase"|, due to its activity on sarcosine and D-pipecolate.; natural substrates
   ids: KEGG R05862; MetaCyc RXN-8673; SABIO-RK 5451; BRENDA BS289398
13. N-ethylglycine + H2O + O2 = glyoxylate + ethylamine + H2O2
   enzyme: glycine oxidase (EC 1.4.3.19)
   note: A flavoenzyme containing non-covalently bound FAD. The enzyme from |FRAME: TAX-1423| is active with |FRAME: GLY|, |FRAME: SARCOSINE|, |FRAME: CPD-10490|, |FRAME: D-ALANINE|, |FRAME: CPD0-1952|, |FRAME: D-PROLINE|, |FRAME: CPD-11619| and |FRAME: CPD-14303|. It differs from |FRAME: D-AMINO-ACID-OXIDASE-RXN "EC 1.4.3.3, D-amino-acid oxidase"|, due to its activity on sarcosine and D-pipecolate.; natural substrates
   ids: KEGG R05863; MetaCyc RXN-8674; BRENDA BS289399
14. an L-amino acid + H2O + O2 = a 2-oxo carboxylate + NH3 + H2O2
   enzyme: L-amino-acid oxidase (EC 1.4.3.2)
   note: general reaction; natural substrates, generic
   ids: KEGG R01259; BRENDA BR36879
15. RCH2NHR' + H2O + O2 = RCHO + R'NH2 + H2O2
   enzyme: monoamine oxidase (EC 1.4.3.4)
   note: natural substrates, generic
   ids: BRENDA BR49531
16. D-ornithine + H2O + O2 = 5-amino-2-oxopentanoate + NH3 + H2O2
   enzyme: D-amino-acid oxidase (EC 1.4.3.3)
   note: natural substrates
   ids: KEGG R02457; BRENDA BS259045
17. D-arginine + H2O + O2 = 5-guanidino-2-oxopentanoic acid + NH3 + H2O2
   enzyme: D-amino-acid oxidase (EC 1.4.3.3)
   note: natural substrates
   ids: KEGG R02923; SABIO-RK 2782; BRENDA BS259065
18. methylamine + H2O + O2 = methanal + NH3 + H2O2
   enzyme: primary-amine oxidase (EC 1.4.3.21); monoamine oxidase (EC 1.4.3.4)
   note: natural substrates
   ids: KEGG R06154; SABIO-RK 5737; BRENDA BS259153
19. D-proline + H2O + O2 = 2-oxopentanoic acid + NH3 + H2O2
   enzyme: D-aspartate oxidase (EC 1.4.3.1); glycine oxidase (EC 1.4.3.19); D-amino-acid oxidase (EC 1.4.3.3)
   note: natural substrates
   ids: SABIO-RK 6499; BRENDA BS258961
20. L-valine + H2O + O2 = 2-oxoisovalerate + NH3 + H2O2
   enzyme: L-amino-acid oxidase (EC 1.4.3.2)
   note: natural substrates
   ids: SABIO-RK 9988; BRENDA BS259019
21. D-methionine + H2O + O2 = 4-methylthio-2-oxobutanoic acid + NH3 + H2O2
   enzyme: glycine oxidase (EC 1.4.3.19); D-amino-acid oxidase (EC 1.4.3.3)
   note: natural substrates
   ids: SABIO-RK 6497; BRENDA BS259043
22. D-phenylalanine + H2O + O2 = phenylpyruvic acid + NH3 + H2O2
   enzyme: glycine oxidase (EC 1.4.3.19); D-amino-acid oxidase (EC 1.4.3.3)
   note: natural substrates
   ids: SABIO-RK 6498; BRENDA BS259048
23. D-tyrosine + H2O + O2 = 4-hydroxyphenylpyruvic acid + NH3 + H2O2
   enzyme: D-amino-acid oxidase (EC 1.4.3.3)
   note: natural substrates
   ids: SABIO-RK 9717; BRENDA BS259049
24. D-leucine + H2O + O2 = 4-methyl-2-oxopentanoic acid + NH3 + H2O2
   enzyme: D-amino-acid oxidase (EC 1.4.3.3)
   note: natural substrates
   ids: SABIO-RK 9718; BRENDA BS259052
25. D-tryptophan + H2O + O2 = indol-3-pyruvic acid + NH3 + H2O2
   enzyme: D-amino-acid oxidase (EC 1.4.3.3)
   note: natural substrates
   ids: SABIO-RK 11667; BRENDA BS259053
26. D-serine + H2O + O2 = 2-oxo-3-hydroxypropionic acid + NH3 + H2O2
   enzyme: D-amino-acid oxidase (EC 1.4.3.3)
   note: natural substrates
   ids: SABIO-RK 7751; BRENDA BS259054
27. D-glutamine + H2O + O2 = 2-oxoglutaramate + NH3 + H2O2
   enzyme: D-amino-acid oxidase (EC 1.4.3.3)
   note: natural substrates
   ids: SABIO-RK 9572; BRENDA BS259057
28. cis-4-Hydroxy-D-proline + Oxygen <=> 1-Pyrroline-4-hydroxy-2-carboxylate + Hydrogen peroxide
   enzyme: D-amino-acid oxidase (EC 1.4.3.3)
   note: natural substrates
   ids: KEGG R04221
29. alpha-Amino acid + H2O + Oxygen <=> 2-Oxo acid + Ammonia + Hydrogen peroxide
   enzyme: D-aspartate oxidase (EC 1.4.3.1); L-glutamate oxidase (EC 1.4.3.11); L-amino-acid oxidase (EC 1.4.3.2); D-amino-acid oxidase (EC 1.4.3.3); D-glutamate oxidase (EC 1.4.3.7)
   note: general reaction; natural substrates
   ids: KEGG R06124
30. proteinogenic amino acid + H2O + dioxygen = 2-oxo carboxylate + ammonium + hydrogen peroxide
   enzyme: L-amino-acid oxidase (EC 1.4.3.2)
   note: natural substrates, generic, protein
   ids: MetaCyc L-AMINO-ACID-OXIDASE-RXN
31. [protein]-N6-acetyl-L-lysine + dioxygen + H2O = [protein]-(S)-2-amino-6-oxohexanoate + acetamide + hydrogen peroxide
   enzyme: protein-lysine 6-oxidase (EC 1.4.3.13)
   note: natural substrates, protein
   ids: MetaCyc RXN-18454
32. [protein]-5-hydroxy-L-lysine + dioxygen + H2O = [protein]-(S)-2-amino-5-hydroxy-6-oxohexanoate + ammonium + hydrogen peroxide
   enzyme: protein-lysine 6-oxidase (EC 1.4.3.13)
   note: natural substrates, protein
   ids: MetaCyc RXN-18950
33. (2S)-2-amino-4-pentenoate + H2O + dioxygen = 2-oxopent-4-enoate + ammonium + hydrogen peroxide
   enzyme: L-amino-acid oxidase (EC 1.4.3.2)
   note: natural substrates
   ids: MetaCyc RXN-22500
34. monoamine + H2O + dioxygen = aldehyde + primary amine + hydrogen peroxide
   enzyme: monoamine oxidase (EC 1.4.3.4)
   note: natural substrates
   ids: MetaCyc RXN-9598
35. diamine + H2O + dioxygen = monoamine + ammonium + hydrogen peroxide
   enzyme: diamine oxidase (EC 1.4.3.22)
   note: natural substrates
   ids: MetaCyc RXN-9599
36. D-kynurenine + H2O + O2 = kynurenic acid + NH3 + H2O2
   enzyme: D-amino-acid oxidase (EC 1.4.3.3)
   note: natural substrates
   ids: BRENDA BS424758
37. glycine + 2 H2O + O2 = 2 formic acid + NH3 + H2O2
   enzyme: D-amino-acid oxidase (EC 1.4.3.3)
   note: natural substrates
   ids: BRENDA BS259058
38. DL-methionine + H2O + O2 = 4-methylsulfanyl-2-oxobutanoate + NH3 + H2O2
   enzyme: L-amino-acid oxidase (EC 1.4.3.2)
   note: natural substrates
   ids: BRENDA BS413362
39. L-ornithine + O2 + 2 H2O = (2S)-2-hydroxy-5-oxopentanoate + 2 NH3 + H2O2
   enzyme: L-lysine 6-oxidase (EC 1.4.3.20)
   note: natural substrates
   ids: BRENDA BS424871
40. DL-tryptophan + H2O + O2 = 3-(1H-indol-3-yl)-2-oxopropanoic acid + NH3 + H2O2
   enzyme: L-amino-acid oxidase (EC 1.4.3.2)
   note: natural substrates
   ids: BRENDA BS413364
41. D-isoleucine + H2O + O2 = 3-methyl-2-oxopentanoic acid + NH3 + H2O2
   enzyme: D-amino-acid oxidase (EC 1.4.3.3)
   note: natural substrates
   ids: BRENDA BS259047
42. DL-asparagine + H2O + O2 = 2-oxosuccinamic acid + NH3 + H2O2
   enzyme: L-amino-acid oxidase (EC 1.4.3.2)
   note: natural substrates
   ids: BRENDA BS413358
43. cyclopentylamine + O2 + H2O = cyclopentanone + NH3 + H2O2
   enzyme: cyclohexylamine oxidase (EC 1.4.3.12)
   note: natural substrates
   ids: BRENDA BS260911
44. D-histidine + H2O + O2 = 3-(1H-imidazol-4-yl)-2-oxopropanoate + NH3 + H2O2
   enzyme: D-aspartate oxidase (EC 1.4.3.1); D-amino-acid oxidase (EC 1.4.3.3)
   note: natural substrates
   ids: BRENDA BS259046
45. L-asparagine + H2O + O2 = 4-amino-2,4-dioxobutanoate + NH3 + H2O2
   enzyme: L-aspartate oxidase (EC 1.4.3.16)
   note: natural substrates
   ids: BRENDA BS424849
46. peptidyl-L-lysyl-peptide + O2 + H2O = peptidyl-allysyl-peptide + NH3 + H2O2
   enzyme: protein-lysine 6-oxidase (EC 1.4.3.13)
   note: natural substrates, generic
   ids: BRENDA BS371091
47. D-2-aminobutyrate + H2O + O2 = 2-oxobutyrate + NH3 + H2O2
   enzyme: D-amino-acid oxidase (EC 1.4.3.3)
   note: natural substrates
   ids: BRENDA BS259039
48. D-threonine + H2O + O2 = 2-oxo-3-hydroxybutyric acid + NH3 + H2O2
   enzyme: D-amino-acid oxidase (EC 1.4.3.3)
   note: natural substrates
   ids: BRENDA BS259062
49. DL-threonine + H2O + O2 = 2-oxo-3-hydroxybutanoic acid + NH3 + H2O2
   enzyme: L-amino-acid oxidase (EC 1.4.3.2)
   note: natural substrates
   ids: BRENDA BS413363
50. Gly + H2O + O2 = acetate + NH3 + H2O2
   enzyme: D-amino-acid oxidase (EC 1.4.3.3)
   note: natural substrates
   ids: BRENDA BS373309
51. phenylglycine + H2O + O2 = benzoylformic acid + NH3 + H2O2
   enzyme: D-amino-acid oxidase (EC 1.4.3.3)
   note: natural substrates
   ids: BRENDA BS259067
52. D-kynurenine + NH3 + H2O2 = kynurenic acid + NH3 + H2O2
   enzyme: D-amino-acid oxidase (EC 1.4.3.3)
   note: natural substrates
   ids: BRENDA BS440206
53. DL-leucine + H2O + O2 = 2-oxo-4-methylpentanoate + NH3 + H2O2
   enzyme: L-amino-acid oxidase (EC 1.4.3.2)
   note: natural substrates
   ids: BRENDA BS413360
54. DL-valine + H2O + O2 = 2-oxoisovalerate + NH3 + H2O2
   enzyme: L-amino-acid oxidase (EC 1.4.3.2)
   note: natural substrates
   ids: BRENDA BS413365
55. D-citrulline + H2O + O2 = 2-oxo-5-ureidopentanoic acid + NH3 + H2O2
   enzyme: D-amino-acid oxidase (EC 1.4.3.3)
   note: natural substrates
   ids: BRENDA BS259064
56. collagen III + O2 + H2O = allysyl-collagen III + NH3 + H2O2
   enzyme: protein-lysine 6-oxidase (EC 1.4.3.13)
   note: natural substrates
   ids: BRENDA BS394806
57. D-ethionine + H2O + O2 = 4-ethylsulfanyl-2-oxobutyric acid + NH3 + H2O2
   enzyme: D-amino-acid oxidase (EC 1.4.3.3)
   note: natural substrates
   ids: BRENDA BS259059
58. kynuramine + H2O + O2 = 3-(2-aminophenyl)-3-oxopropanal + NH3 + H2O2
   enzyme: monoamine oxidase (EC 1.4.3.4)
   note: natural substrates
   ids: BRENDA BS260297
59. collagen + H2O + O2 = allysyl-collagen + NH3 + H2O2
   enzyme: protein-lysine 6-oxidase (EC 1.4.3.13)
   note: natural substrates, protein
   ids: BRENDA BS258983
60. elastin + H2O + O2 = allysyl-elastin + NH3 + H2O2
   enzyme: protein-lysine 6-oxidase (EC 1.4.3.13)
   note: natural substrates
   ids: BRENDA BS258984
61. 3 meso-2,3-diaminosuccinate + O2 = pyrazine 2,5-dicarboxylic acid + pyrazine 2,6-dicarboxylic acid + 4 H2O + H2O2 + 2 NH3
   enzyme: D-aspartate oxidase (EC 1.4.3.1)
   note: natural substrates
   ids: BRENDA BS258969
62. D-norvaline + H2O + O2 = 2-oxopentanoate + NH3 + H2O2
   enzyme: glycine oxidase (EC 1.4.3.19); D-amino-acid oxidase (EC 1.4.3.3)
   note: natural substrates
   ids: BRENDA BS259040
63. [collagen]-L-lysine + O2 + H2O = [collagen]-(S)-2-amino-6-oxohexanoate + NH3 + H2O2
   enzyme: protein-lysine 6-oxidase (EC 1.4.3.13)
   note: natural substrates
   ids: BRENDA BS461722
64. [elastin]-L-lysine + O2 + H2O = [elastin]-(S)-2-amino-6-oxohexanoate + NH3 + H2O2
   enzyme: protein-lysine 6-oxidase (EC 1.4.3.13)
   note: natural substrates
   ids: BRENDA BS461724
65. D-norleucine + H2O + O2 = 2-oxohexanoate + NH3 + H2O2
   enzyme: D-amino-acid oxidase (EC 1.4.3.3)
   note: natural substrates
   ids: BRENDA BS259041
66. D-cysteine + H2O + O2 = 2-oxo-3-thiopropionic acid + NH3 + H2O2
   enzyme: D-amino-acid oxidase (EC 1.4.3.3)
   note: natural substrates
   ids: BRENDA BS259055
67. secondary butylamine + O2 + H2O = butanone + NH3 + H2O2
   enzyme: cyclohexylamine oxidase (EC 1.4.3.12); primary-amine oxidase (EC 1.4.3.21); monoamine oxidase (EC 1.4.3.4)
   note: natural substrates
   ids: BRENDA BS260913
68. N-methylcyclohexylamine + O2 + H2O = cyclohexanone + methylamine + H2O2
   enzyme: cyclohexylamine oxidase (EC 1.4.3.12)
   note: natural substrates
   ids: BRENDA BS260912
69. 2 1-methyl-4-phenyl-1,2,3,6-tetrahydropyridine + 2 H2O + 3 O2 = 1-methyl-4-phenyl-2,3-dihydropyridinium + 1-methyl-4-phenylpyridinium + 4 H2O2
   enzyme: monoamine oxidase (EC 1.4.3.4)
   note: natural substrates
   ids: BRENDA BS413163
70. pyridoxamine 5'-phosphate + FMN + H2O + 2 H+ = pyridoxal 5'-phosphate + FMNH2 + NH3
   enzyme: pyridoxal 5'-phosphate synthase (EC 1.4.3.5)
   note: natural substrates
   ids: BRENDA BS383348
71. pyridoxine 5'-phosphate + FMN = pyridoxal 5'-phosphate + FMNH2
   enzyme: pyridoxal 5'-phosphate synthase (EC 1.4.3.5)
   note: natural substrates
   ids: BRENDA BS383350
72. L-aspartate + H2O + fumarate = oxaloacetate + NH3 + succinate
   enzyme: L-aspartate oxidase (EC 1.4.3.16)
   note: natural substrates
   ids: BRENDA BS371006